A pathway curated in 1 organisms.

Members:
- Bifunctional levopimaradiene synthase, chloroplastic (EC 4.2.3.32, 5.5.1.12), 1 protein: (2E,6E,10E)-geranylgeranyl diphosphate = (+)-copalyl diphosphate; (+)-copalyl diphosphate = abieta-8(14),12-diene + diphosphate

Pathway: ginkgolide biosynthesis (terpene metabolism).
